Curated chemical-gene interactions, Comparative Toxicogenomics Database
Organism: Danio rerio

Effects on cell and tissue processes:
- the compound affects cellular response to chemical stimulus, in Hepatocytes, Cell Line, Intracellular Space (PMID 35608517)
- [the compound affects cellular response to chemical stimulus] which results in decreased metabolism of Tretinoin, in Hepatocytes, Cell Line, Intracellular Space (PMID 35608517)
- [[the compound affects cellular response to chemical stimulus] which results in decreased metabolism of Tretinoin] which results in increased abundance of Tretinoin, in Hepatocytes, Cell Line, Intracellular Space (PMID 35608517)
- [the compound affects cellular response to chemical stimulus] which results in increased abundance of Tretinoin, in Hepatocytes, Cell Line, Intracellular Space (PMID 35608517)
- the compound affects locomotory behavior, in Brain, Muscles (PMID 37149154)
- the compound affects motor behavior, in Brain, Muscles (PMID 37149154)
- the compound results in increased positive regulation of sequestering of triglyceride, in Liver (PMID 39151607)

Compound: clothianidin (MeSH C480342)
